BCR signaling and downstream pathways
The role of B-cell receptor inhibitors in the treatment of patients with chronic lymphocytic leukemia. Adrian Wiestner. Haematologica. 2015 Dec;100(12):1495-1507. PMC4666325, F2

BCR signaling and downstream pathways. The BCR consists of a surface transmembrane immunoglobulin (Ig) receptor associated with the Ig alpha (Igα, CD79A) and Ig beta (Igβ, CD79B) chains. BCR signaling in response to antigen binding induces LYN and SYK-dependent phosphorylation of tyrosine motifs (phosphorylation denoted by “P” in yellow circle) on CD79A and CD79B. A number of protein tyrosine kinases and the lipid kinase PI3Kδ transmit survival and proliferation signals and regulate cell maturation and migration. Small molecule inhibitors of select kinases in the BCR pathway that have demonstrated clinical activity are indicated (See text for details and references).

Text mining of the figure suggests these Homo sapiens genes: BCR, MTOR, LYN, SYK, BTK, CARD11, BCL10, MALT1
